1-(2-amino-3-methyl-butyryl)-azetidine-2-carbonitrile
organism not stated, Comparative Toxicogenomics Database, MeSH C503634

1-(2-amino-3-methyl-butyryl)-azetidine-2-carbonitrile results in decreased activity of protein:
- DPP4 (PMID 15925329)
